a lignoceroyl-[acp domain within a fatty acid synthase] (cpd48806) in ModelSEED biochemistry

formula C38H72N3O9PR2S, charge 0; SMILES *[NH2+][C@@H](COP(=O)([O-])OCC(C)(C)[C@@H](O)C(=O)NCCC(=O)NCCSC(=O)CCCCCCCCCCCCCCCCCCCCCCC)C(*)=O

MetaCyc Lignoceroyl-TYPE-I-FAS-ACPs

Consumed in:
- NAD + a lignoceroyl-[acp domain within a fatty acid synthase] <=> NADH + H+ + a (2E)-tetracos-2-enoyl-[acp domain within a fatty acid synthase] (rxn57976)
- H+ + Malonyl-CoA + a lignoceroyl-[acp domain within a fatty acid synthase] <=> CoA + CO2 + a 3-oxohexacosanoyl-[acp domain within a fatty acid synthase] (rxn58058)